SynGO synapse annotation of Tent2
Organism: Rattus norvegicus
Type: Gene Ontology causal activity model
Rationale: Fig.2: "Gld2 regulates basal and NMDA-induced dendritic poly(A)" - "NMDA treatment (100 nM, 30 seconds) increased dendritic oligo(dT) FISH intensity by 55% in distal regions as compared to control (Figure 2B), which was abrogated by the NMDAR antagonist APV (data not shown). NMDA did not affect dendritic αCaMKII mRNA levels (Figure 2B,S2B), indicating negligible transcript transport to distal dendrites during the brief stimulation. To determine if dendritic polyadenylation was sensitive to Gld2, neurons were transduced with lentiviruses expressing Gld2 shRNA or a control (Figure S5). Depletion of Gld2 reduced dendritic oligo(dT) FISH signals relative to controls (Figure 2C,D), indicating that this enzyme regulates dendritic polyadenylation." Fig.4: "Identification of mRNAs whose polyadenylation is controlled by Gld2" - "The data presented above imply that Gld2 controls dendritic polyadenylation and translation of specific mRNAs. To identify them, RNA was extracted from hippocampal neurons transduced with Gld2 shRNA-expressing or control lentivirus...Twenty-seven of these mRNAs have been implicated in synaptic plasticity and/or nervous system disorders; five were selected and the microarray data were validated by qRTPCR (Figure 4C). HuD (RNA binding protein) and Neto2 (kainate receptor modulator) mRNAs were reduced in the total and poly(A) RNA fractions following Gld2 knockdown, suggesting that they became unstable or their transcription was indirectly reduced upon Gld2 depletion. NR2A (NMDAR subunit) and Ago3 (Piwi protein) mRNAs were reduced only in the poly(A) RNA fraction, suggesting that their poly(A) tails were shortened by Gld2 depletion without affecting stability..." 9/7/2018 Pim - The use of NMDA supports the synaptic context of the observed phenomenon.. Experimental description: - "Rat hippocampal neuron cultures were prepared as described"

Annotated activities:
1. activity of Tent2 [cell-based assay, fluorescence in situ hybridization, immunodetection assay: PMID 22727665]
   part of: RNA polyadenylation at postsynapse (occurs in glutamatergic synapse (part of hippocampal formation)) [PMID 22727665]

Gene products: Tent2